Chorismate biosynthesis in Halorhodospira halophila (strain DSM 244 / SL1) (Ectothiorhodospira halophila (strain DSM 244 / SL1))

Class: Metabolic intermediate biosynthesis

Sub-pathway: chorismate from D-erythrose 4-phosphate and phosphoenolpyruvate
Step 2 of 7: 3-dehydroquinate synthase, gene aroB (Hhal_2257), UniProt A1WZA9, EC 4.2.3.4
  7-phospho-2-dehydro-3-deoxy-D-arabino-heptonate = 3-dehydroquinate + phosphate [RHEA:21968]
  Cofactors: Co(2+), Zn(2+), NAD(+)
  Location: Cytoplasm
  Function: Catalyzes the conversion of 3-deoxy-D-arabino-heptulosonate 7-phosphate (DAHP) to dehydroquinate (DHQ).
  Evidence for the pathway: by sequence model
Step 3 of 7: 3-dehydroquinate dehydratase, gene aroQ (Hhal_2337), UniProt A1WZI8, EC 4.2.1.10
  3-dehydroquinate = 3-dehydroshikimate + H2O [RHEA:21096]
  Function: Catalyzes a trans-dehydration via an enolate intermediate.
  Evidence for the pathway: by sequence model
Step 4 of 7: Shikimate dehydrogenase (NADP(+)), gene aroE (Hhal_1054), UniProt A1WVW8, EC 1.1.1.25
  shikimate + NADP(+) = 3-dehydroshikimate + NADPH + H(+) [RHEA:17737]
  Function: Involved in the biosynthesis of the chorismate, which leads to the biosynthesis of aromatic amino acids. Catalyzes the reversible NADPH linked reduction of 3-dehydroshikimate (DHSA) to yield shikimate (SA).
  Evidence for the pathway: by sequence model
Step 5 of 7: Shikimate kinase, gene aroK (Hhal_2258), UniProt A1WZB0, EC 2.7.1.71
  shikimate + ATP = 3-phosphoshikimate + ADP + H(+) [RHEA:13121]
  Cofactors: Mg(2+)
  Location: Cytoplasm
  Evidence for the pathway: by sequence model
Step 6 of 7: 3-phosphoshikimate 1-carboxyvinyltransferase, gene aroA (Hhal_0565), UniProt A1WUI9, EC 2.5.1.19
  3-phosphoshikimate + phosphoenolpyruvate => 5-O-(1-carboxyvinyl)-3-phosphoshikimate + phosphate [RHEA:21256]
  Location: Cytoplasm
  Function: Catalyzes the transfer of the enolpyruvyl moiety of phosphoenolpyruvate (PEP) to the 5-hydroxyl of shikimate-3-phosphate (S3P) to produce enolpyruvyl shikimate-3-phosphate and inorganic phosphate.
  Evidence for the pathway: by sequence model
Step 7 of 7: Chorismate synthase, gene aroC (Hhal_1814), UniProt A1WY16, EC 4.2.3.5
  5-O-(1-carboxyvinyl)-3-phosphoshikimate = chorismate + phosphate [RHEA:21020]
  Cofactors: FMNH2
  Evidence for the pathway: by sequence model
